Organism: Bordetella bronchiseptica (strain ATCC BAA-588 / NCTC 13252 / RB50) (Alcaligenes bronchisepticus)

Member: Bifunctional protein GlmU, gene glmU (BB4817), UniProt Q7WE21, EC 2.7.7.23, 2.3.1.157
  alpha-D-glucosamine 1-phosphate + acetyl-CoA = N-acetyl-alpha-D-glucosamine 1-phosphate + CoA + H(+) [RHEA:13725]
  N-acetyl-alpha-D-glucosamine 1-phosphate + UTP + H(+) = UDP-N-acetyl-alpha-D-glucosamine + diphosphate [RHEA:13509]
  Cofactors: Mg(2+)
  Location: Cytoplasm
  Function: Catalyzes the last two sequential reactions in the de novo biosynthetic pathway for UDP-N-acetylglucosamine (UDP-GlcNAc). The C-terminal domain catalyzes the transfer of acetyl group from acetyl coenzyme A to glucosamine-1-phosphate (GlcN-1-P) to produce N-acetylglucosamine-1-phosphate (GlcNAc-1-P), which is converted into UDP-GlcNAc by the transfer of uridine 5-monophosphate (from uridine 5-triphosphate), a reaction catalyzed by the N-terminal domain.
  Evidence for the pathway: by sequence model
Member: Lipid-A-disaccharide synthase, gene lpxB (BB2618), UniProt Q7WJ81, EC 2.4.1.182
  a lipid X + a UDP-2-N,3-O-bis[(3R)-3-hydroxyacyl]-alpha-D-glucosamine = a lipid A disaccharide + UDP + H(+) [RHEA:67828]
  Function: Condensation of UDP-2,3-diacylglucosamine and 2,3-diacylglucosamine-1-phosphate to form lipid A disaccharide, a precursor of lipid A, a phosphorylated glycolipid that anchors the lipopolysaccharide to the outer membrane of the cell.
  Evidence for the pathway: by sequence model
Member: UDP-3-O-acylglucosamine N-acyltransferase, gene lpxD (BB2615), UniProt Q7WJ84, EC 2.3.1.191
  a UDP-3-O-[(3R)-3-hydroxyacyl]-alpha-D-glucosamine + a (3R)-hydroxyacyl-[ACP] = a UDP-2-N,3-O-bis[(3R)-3-hydroxyacyl]-alpha-D-glucosamine + holo-[ACP] + H(+) [RHEA:53836]
  Function: Catalyzes the N-acylation of UDP-3-O-acylglucosamine using 3-hydroxyacyl-ACP as the acyl donor. Is involved in the biosynthesis of lipid A, a phosphorylated glycolipid that anchors the lipopolysaccharide to the outer membrane of the cell.
  Evidence for the pathway: by sequence model

Pathway: LPS lipid A biosynthesis (bacterial outer membrane biogenesis) in Bordetella bronchiseptica (strain ATCC BAA-588 / NCTC 13252 / RB50) (Alcaligenes bronchisepticus).
